L-phenylalanine degradation I (aerobic)

Source: MetaCyc pathway diagram

Identifier: PHENYLALANINE-DEG1-PWY

Processes:
1. (6R)-L-erythro-5,6,7,8-tetrahydrobiopterin + O2 + phe => tyr + (6R)-4a-hydroxy-tetrahydrobiopterin
   catalysed by: phenylalanine hydroxylase (needs or is activated by (6R)-tetrahydrobiopterin, phe); PhhA
2. (6R)-4a-hydroxy-tetrahydrobiopterin => L-erythro-7,8-dihydrobiopterin + H2O
   catalysed by: PHS 2; pterin-4α-carbinolamine dehydratase
3. (6R)-L-erythro-5,6,7,8-tetrahydrobiopterin + NAD+ => H+ + L-erythro-7,8-dihydrobiopterin + NADH
   catalysed by: HDHPR (inhibited by 5,5'-dithio-bis-2-nitrobenzoate, p-chloromercuribenzoate, Co2+, Hg2+)
